Pathway: Chronic myeloid leukemia
KEGG reference pathway map05220
Class: Human Diseases > Cancer: specific types

Chronic myeloid leukemia (CML) is a clonal myeloproliferative disorder of a pluripotent stem cell. The natural history of CML has a triphasic clinical course comprising of an initial chronic phase (CP), which is characterized by expansion of functionally normal myeloid cells, followed by an accelerated phase (AP) and finally a more aggressive blast phase (BP), with loss of terminal differentiation capacity. On the cellular level, CML is associated with a specific chromosome abnormality, the t(9; 22) reciprocal translocation that forms the Philadelphia (Ph) chromosome. The Ph chromosome is the result of a molecular rearrangement between the c-ABL proto-oncogene on chromosome 9 and the BCR (breakpoint cluster region) gene on chromosome 22. The BCR/ABL fusion gene encodes p210 BCR/ABL, an oncoprotein, which, unlike the normal p145 c-Abl, has constitutive tyrosine kinase activity and is predominantly localized in the cytoplasm. While fusion of c-ABL and BCR is believed to be the primary cause of the chronic phase of CML, progression to blast crisis requires other molecular changes. Common secondary abnormalities include mutations in TP53, RB, and p16/INK4A, or overexpression of genes such as EVI1. Additional chromosome translocations are also observed,such as t(3;21)(q26;q22), which generates AML1-EVI1.

[Interactions and regulation]
* ABL1/BCR1 activates GRB2 and STAT5A/STAT5B.
* ABL1/BCR1 activates the complex of CRK + CBL and SHC1 group (SHC1, SHC2, SHC3, SHC4) by phosphorylation.
* ABL1/BCR1 acts indirectly on MYC.
* The complex of CRK + CBL activates PIK3CA_B_D/PIK3R1_2_3.
* PIK3CA_B_D/PIK3R1_2_3 is linked to AKT via Phosphatidylinositol-3,4,5-trisphosphate.
* AKT activates IKBKA/IKBKB/IKBKG and MDM2 by phosphorylation.
* AKT inhibits BAD and CDKN1B by phosphorylation.
* BAD inhibits BCL2L1.
* IKBKA/IKBKB/IKBKG phosphorylates NFKBIA.
* MDM2 inhibits TP53.
* GRB2 activates GAB2 and SOS.
* GAB2 activates PIK3CA_B_D/PIK3R1_2_3 and PTPN11.
* SOS activates HRAS/KRAS/NRAS.
* HRAS/KRAS/NRAS activates BRAF/RAF1/ARAF.
* BRAF/RAF1/ARAF activates MAP2K1/MAP2K2 by phosphorylation.
* MAP2K1/MAP2K2 activates ERK by phosphorylation.
* STAT5A/STAT5B induces expression of BCL2L1.
* NFKB1/RELA dissociates from NFKBIA.
* CDKN2A has lost its interaction with MDM2.
* TP53 induces expression of CDKN1A.
* CDKN1A inhibits the complex of CDK4/CDK6 + CCND1.
* The complex of CDK4/CDK6 + CCND1 phosphorylates RB1.
* CDKN2A has lost its interaction with the complex of CDK4/CDK6 + CCND1.
* TP53 has lost its interaction with CDKN1A, GADD45, BAX, BAK, DDB2 and POLK.
* transcription factor E2F1/transcription factor E2F2/transcription factor E2F3 dissociates from RB1.
* TGFB1/TGFB2/TGFB3 activates the complex of TGFBR2 + TGFBR1.
* The complex of TGFBR2 + TGFBR1 activates SMAD3 by phosphorylation.
* SMAD4 binds SMAD3.
* MECOM activates the complex of HDAC1_2 + CTBP.
* MECOM/RUNX1 activates the complex of HDAC1_2 + CTBP.

[Orthologs on the map]
* phosphatidylinositol-4,5-bisphosphate 3-kinase catalytic subunit alpha/beta/delta (PIK3CA_B_D, K00922) [EC 2.7.1.153]: human PIK3CA, PIK3CB, PIK3CD, PIK3CG
* cyclin-dependent kinase 4 (CDK4, K02089) [EC 2.7.11.22]: human CDK4
* cyclin-dependent kinase 6 (CDK6, K02091) [EC 2.7.11.22]: human CDK6
* Bcl-2-antagonist of cell death (BAD, K02158): human BAD
* apoptosis regulator BAX (BAX, K02159): human BAX
* nuclear factor NF-kappa-B p105 subunit (NFKB1, K02580): human NFKB1
* phosphoinositide-3-kinase regulatory subunit alpha/beta/delta (PIK3R1_2_3, K02649): human P3R3URF-PIK3R3, PIK3R5, PIK3R1, PIK3R2, PIK3R3
* GTPase HRas (HRAS, K02833): human HRAS
* son of sevenless (SOS, K03099): human SOS1, SOS2; budding yeast CDC25
* DNA polymerase kappa (POLK, K03511) [EC 2.7.7.7]: human POLK
* growth factor receptor-bound protein 2 (GRB2, K04364): human GRB2
* B-Raf proto-oncogene serine/threonine-protein kinase (BRAF, K04365) [EC 2.7.11.1]: human BRAF
* RAF proto-oncogene serine/threonine-protein kinase (RAF1, K04366) [EC 2.7.11.1]: human RAF1
* mitogen-activated protein kinase kinase 1 (MAP2K1, MEK1, K04368) [EC 2.7.12.2]: human MAP2K1
* mitogen-activated protein kinase kinase 2 (MAP2K2, MEK2, K04369) [EC 2.7.12.2]: human MAP2K2
* mitogen-activated protein kinase 1/3 (ERK, MAPK1_3, K04371) [EC 2.7.11.24]: human MAPK1, MAPK3; budding yeast FUS3, KSS1
* Myc proto-oncogene protein (MYC, K04377): human MYC
* TGF-beta receptor type-2 (TGFBR2, K04388) [EC 2.7.11.30]: human TGFBR2
* growth arrest and DNA-damage-inducible protein (GADD45, K04402): human GADD45G, GADD45A, GADD45B
* C-crk adapter molecule crk (CRK, CRKII, K04438): human CRK, CRKL
* tumor protein p53 (TP53, P53, K04451): human TP53
* RAC serine/threonine-protein kinase (AKT, K04456) [EC 2.7.11.1]: human AKT3, AKT1, AKT2
* [histone H3]-lysine9 N-methyltransferase (ecotropic virus integration site 1 protein) (MECOM, EVI1, K04462) [EC 2.1.1.367]: human MECOM
* inhibitor of nuclear factor kappa-B kinase subunit alpha (IKBKA, IKKA, K04467) [EC 2.7.11.10]: human CHUK
* C-terminal binding protein (CTBP, K04496) [EC 1.1.1.428]: human CTBP1, CTBP2
* mothers against decapentaplegic homolog 4 (SMAD4, K04501): human SMAD4
* G1/S-specific cyclin-D1 (CCND1, K04503): human CCND1
* Bcl-2-like 1 (apoptosis regulator Bcl-X) (BCL2L1, bcl-xL, K04570): human BCL2L1
* TGF-beta receptor type-1 (TGFBR1, ALK5, K04674) [EC 2.7.11.30]: human TGFBR1
* E3 ubiquitin-protein ligase CBL (CBL, K04707) [EC 2.3.2.27]: human CBLC, CBL, CBLB
* NF-kappa-B inhibitor alpha (NFKBIA, K04734): human NFKBIA
* transcription factor p65 (RELA, K04735): human RELA
* histone deacetylase 1/2 (HDAC1_2, K06067) [EC 3.5.1.98]: human HDAC1, HDAC2; budding yeast RPD3
* SHC-transforming protein 1 (SHC1, K06279): human SHC2, SHC4, SHC3, SHC1
* retinoblastoma-associated protein (RB1, K06618): human RB1
* abelson tyrosine-protein kinase 1 (ABL1, K06619) [EC 2.7.10.2]: human ABL1
* transcription factor E2F3 (K06620): human E2F1, E2F3
* cyclin-dependent kinase inhibitor 2A (CDKN2A, P16, K06621): human CDKN2A
* cyclin-dependent kinase inhibitor 1B (CDKN1B, P27, K06624): human CDKN1B
* cyclin-dependent kinase inhibitor 1A (CDKN1A, P21, K06625): human CDKN1A
* E3 ubiquitin-protein ligase Mdm2 (MDM2, K06643) [EC 2.3.2.27]: human MDM2
* inhibitor of nuclear factor kappa-B kinase subunit beta (IKBKB, IKKB, K07209) [EC 2.7.11.10]: human IKBKB
* inhibitor of nuclear factor kappa-B kinase subunit gamma (IKBKG, IKKG, K07210): human IKBKG
* tyrosine-protein phosphatase non-receptor type 11 (PTPN11, SHP2, K07293) [EC 3.1.3.48]: human PTPN11
* GTPase KRas (KRAS, KRAS2, K07827): human KRAS; budding yeast RAS2, RAS1
* GTPase NRas (NRAS, K07828): human NRAS
* GRB2-associated-binding protein 2 (GAB2, K08091): human GAB2
* runt-related transcription factor 1 (RUNX1, AML1, K08367): human RUNX1
* A-Raf proto-oncogene serine/threonine-protein kinase (ARAF, ARAF1, K08845) [EC 2.7.11.1]: human ARAF
* breakpoint cluster region protein (BCR1, BCR, K08878) [EC 2.7.11.1]: human BCR
* transcription factor E2F2 (K09389): human E2F2
* DNA damage-binding protein 2 (DDB2, K10140): human DDB2
* signal transducer and activator of transcription 5A (STAT5A, K11223): human STAT5A
* signal transducer and activator of transcription 5B (STAT5B, K11224): human STAT5B
* transforming growth factor beta-1 (TGFB1, K13375): human TGFB1
* transforming growth factor beta-2 (TGFB2, K13376): human TGFB2
* transforming growth factor beta-3 (TGFB3, K13377): human TGFB3
* Bcl-2 homologous antagonist/killer (BAK, BAK1, K14021): human BAK1
* SHC-transforming protein 2 (SHC2, K17447): human SHC2
* SHC-transforming protein 3 (SHC3, K17448): human SHC3
* SHC-transforming protein 4 (SHC4, K17449): human SHC4
* transcription factor E2F1 (K17454): human E2F1
* mothers against decapentaplegic homolog 3 (SMAD3, K23605): human SMAD3

[Compounds]
* Phosphatidylinositol-3,4,5-trisphosphate (C05981)

[Network elements (human)]
* BCR-ABL fusion kinase to RAS-ERK signaling pathway (N00002)
* BCR-ABL fusion kinase to PI3K signaling pathway (N00048)
* BCR-ABL fusion kinase to Jak-STAT signaling pathway (N00055)
* Deleted p14(ARF) to p21-cell cycle G1/S (N00067)
* Mutation-inactivated p16(INK4a) to p16-cell cycle G1/S (N00070)
* Loss of RB1 to cell cycle G1/S (N00074)
* AML1-EVI1 fusion to TGF-beta signaling pathway (N00106)
* EVI-1 overexpression to TGF-beta signaling pathway (N00107)
* Mutation-inactivated TP53 to transcription (N00115)

[Diseases]
* Chronic myeloid leukemia (H00004)

[Related pathways]
* MAPK signaling pathway (map04010)
* Cell cycle (map04110)
* p53 signaling pathway (map04115)
* PI3K-Akt signaling pathway (map04151)
* Apoptosis (map04210)
* TGF-beta signaling pathway (map04350)
* Hematopoietic cell lineage (map04640)

[References]
* Ren R. Mechanisms of BCR-ABL in the pathogenesis of chronic myelogenous leukaemia. Nat Rev Cancer 5:172-83 (2005) doi:10.1038/nrc1567
* Deininger MW et al. The molecular biology of chronic myeloid leukemia. Blood 96:3343-56 (2000)
* Calabretta B and Perrotti D. The biology of CML blast crisis. Blood 103:4010-22 (2004) doi:10.1182/blood-2003-12-4111
* Faderl S et al. The biology of chronic myeloid leukemia. N Engl J Med 341:164-72 (1999) doi:10.1056/NEJM199907153410306
* Mitani K. Molecular mechanisms of leukemogenesis by AML1/EVI-1. Oncogene 23:4263-9 (2004) doi:10.1038/sj.onc.1207777
* Dong M and Blobe GC. Role of transforming growth factor-beta in hematologic malignancies. Blood 107:4589-96 (2006) doi:10.1182/blood-2005-10-4169
* Kurokawa M et al. The t(3;21) fusion product, AML1/Evi-1, interacts with Smad3 and blocks transforming growth factor-beta-mediated growth inhibition of myeloid cells. Blood 92:4003-12 (1998) PMID:9834202
* Brusa G et al. p53 loss of function enhances genomic instability and accelerates clonal evolution of murine myeloid progenitors expressing the p(210)BCR-ABL tyrosine kinase. Haematologica 88:622-30 (2003)
* Baldwin AS. Control of oncogenesis and cancer therapy resistance by the transcription factor NF-kappaB. J Clin Invest 107:241-6 (2001) doi:10.1172/JCI11991
* Shin I et al. PKB/Akt mediates cell-cycle progression by phosphorylation of p27(Kip1) at threonine 157 and modulation of its cellular localization. Nat Med 8:1145-52 (2002) doi:10.1038/nm759
* Hantschel O et al. BCR-ABL uncouples canonical JAK2-STAT5 signaling in chronic myeloid leukemia. Nat Chem Biol 8:285-93 (2012) doi:10.1038/nchembio.775
* PubMed ids linked to this entry: 10403855, 11071626, 11160144, 12244301, 12801837, 14982876, 15156182, 15719031, 16484590, 22286129, 9834202
